Carbon fixation pathways in prokaryotes in Gloeocapsopsis dulcis
Subsystem of Moore2023 - Gloeocapsopsis dulcis model  (BioModels MODEL2303050001), a genome-scale metabolic model of Gloeocapsopsis dulcis. It holds 13 reactions.
The model assigns no subsystems; reactions are grouped by the KEGG pathway of their KEGG reaction, so a group may be only a fragment of its pathway.

- NAD + L-Malate ⇌ NADH + Oxaloacetate + H+ in the cytosol. (S)-malate:NAD+ oxidoreductase (EC 1.1.1.299, 1.1.1.37), no gene assigned. Rhea 21435; KEGG R00342; MetaNetX MNXR101439.
- Phosphate + Oxaloacetate + H+ ⇌ H2O + CO2 + Phosphoenolpyruvate in the cytosol. phosphate:oxaloacetate carboxy-lyase (adding phosphate;phosphoenolpyruvate-forming) (EC 4.1.1.31), no gene assigned. Rhea 23075; KEGG R00345; MetaNetX MNXR103096.
- Citrate ⇌ H2O + cis-Aconitate in the cytosol. citrate hydro-lyase (cis-aconitate-forming) (EC 4.2.1.4, 4.2.1.3), no gene assigned. Rhea 10231; KEGG R01325; MetaNetX MNXR95386.
- Isocitrate ⇌ H2O + cis-Aconitate in the cytosol. isocitrate hydro-lyase (cis-aconitate-forming) (EC 4.2.1.3), no gene assigned. Rhea 22147; KEGG R01900; MetaNetX MNXR95387.
- NAD + (S)-3-Hydroxybutyryl-CoA ⇌ NADH + H+ + Acetoacetyl-CoA in the cytosol. (S)-3-Hydroxybutanoyl-CoA:NAD+ oxidoreductase (EC 1.1.1.211, 1.1.1.35), no gene assigned. Rhea 30802; KEGG R01975; MetaNetX MNXR100541.
- NADP + 5-10-Methylenetetrahydrofolate ⇌ NADPH + 5-10-Methenyltetrahydrofolate in the cytosol. 5,10-methylenetetrahydrofolate:NADP+ oxidoreductase (EC 1.5.1.5), no gene assigned. Rhea 22815; KEGG R01220; MetaNetX MNXR141865, MNXR101749.
- H2O + 5-10-Methenyltetrahydrofolate ⇌ H+ + 10-Formyltetrahydrofolate in the cytosol. 5,10-Methenyltetrahydrofolate 5-hydrolase(decyclizing) (EC 3.5.4.9), no gene assigned. Rhea 23703; KEGG R01655; MetaNetX MNXR101748.
- L-Malate ⇌ H2O + Fumarate in the cytosol. (S)-malate hydro-lyase (fumarate-forming) (EC 4.2.1.2), no gene assigned. Rhea 12463; KEGG R01082; MetaNetX MNXR99705.
- ADP + Acetylphosphate → ATP + Acetate in the cytosol. ATP:acetate phosphotransferase (EC 2.7.2.1, 2.7.2.15), no gene assigned. Rhea 11355; KEGG R00315; MetaNetX MNXR95269.
- ATP + CoA + Acetate → PPi + AMP + Acetyl-CoA + H+ in the cytosol. Acetate:CoA ligase (AMP-forming) (EC 6.2.1.1), no gene assigned. Rhea 23179; KEGG R00235; MetaNetX MNXR95413.
- ATP + Acetyl-CoA + H2CO3 → ADP + Phosphate + H+ + Malonyl-CoA in the cytosol. Acetyl-CoA:carbon-dioxide ligase (ADP-forming) (EC 6.4.1.2), no gene assigned. Rhea 11311, 11309; KEGG R00742; MetaNetX MNXR95219.
- ATP + CoA + Succinate ⇌ ADP + Phosphate + Succinyl-CoA in the cytosol. Succinate:CoA ligase (ADP-forming) (EC 6.2.1.5), no gene assigned. Rhea 17664; KEGG R00405; MetaNetX MNXR104635.
- H2O + ATP + Pyruvate → Phosphate + AMP + Phosphoenolpyruvate + 3 H+ in the cytosol. ATP:pyruvate,water phosphotransferase (EC 2.7.9.2), no gene assigned. Rhea 11367, 11365; KEGG R00199; MetaNetX MNXR103140.